A KEGG ortholog group

Functional classification
  KEGG Orthology (KO) > Not Included in Pathway or Brite > Unclassified: metabolism > Enzymes with EC numbers
  Enzymes > 3. Hydrolases > 3.5  Acting on carbon-nitrogen bonds, other than peptide bonds > 3.5.1  In linear amides > 3.5.1.105  this ortholog

Name of this ortholog: chitin disaccharide deacetylase
KEGG ortholog K03478
Symbol: chbG
EC: 3.5.1.105

Genes in model organisms
  Escherichia coli K-12 MG1655: chbG

Cross-references
  COG: COG3394
  GO: 0036311

References
  Verma SC and Mahadevan S. The chbG gene of the chitobiose (chb) operon of Escherichia coli encodes a chitooligosaccharide deacetylase. J Bacteriol 194:4959-71 (2012) doi:10.1128/JB.00533-12
